Decitabine
Papio anubis, Comparative Toxicogenomics Database, MeSH D000077209

Decitabine affects the acetylation of gene:
- HBB, HBE1, HBG1, HBG2 (PMID 19576949)

Decitabine results in decreased methylation of promoter:
- HBE1, HBG1, HBG2 (PMID 17696208)

Decitabine affects the expression of protein:
- HBG1, HBG2 (PMID 19576949)

Decitabine affects the methylation of promoter:
- HBG1, HBG2 (PMID 19576949)

Interactions in context:
- Decitabine promotes the reaction [H3-4 protein modified form binds to HBE1 promoter] (PMID 17696208)
- Decitabine promotes the reaction [H3-4 protein modified form binds to HBG1 promoter] (PMID 17696208)
- Decitabine promotes the reaction [H3-4 protein modified form binds to HBG2 promoter] (PMID 17696208)
- Decitabine promotes the reaction [H4C16 protein modified form binds to HBE1 promoter] (PMID 17696208)
- Decitabine promotes the reaction [H4C16 protein modified form binds to HBG1 promoter] (PMID 17696208)
- Decitabine promotes the reaction [H4C16 protein modified form binds to HBG2 promoter] (PMID 17696208)
